MICAL1 (microtubule associated monoxygenase, calponin and LIM domain containing 1)
Signalling relations curated in SPIKE. Organism: Homo sapiens.

Interacts with: RAB1B (Y2H) [PMID 15796781]